Candidate Homo sapiens genes, from OCR of the figure and alias matching: FGF13, FGFR3, CREB3L3, FGF12, MAP2K3, MAP2K6, ITGA5, RHOA, MYL9, ROCK1, BDKRB1, FGD1, LIMK2, ROCK2

Caption: Significant deregulated key signaling nodes of PI3K/AKT, MAPK, Focal Adhesion and Actin Cytoskeleton pathway.
Paper: Transcriptome Sequencing Reveals Key Pathways and Genes Associated with Cisplatin Resistance in Lung Adenocarcinoma A549 Cells. Yani Fang, et al. PLoS One. 2017;12(1):e0170609. PMC5256872, F7
Pathway figure: Transcriptome Sequencing Reveals Key Pathways and Genes Associated with Cisplatin Resistance in Lung Adenocarcinoma A549 Cells.
